Caption: Impact of limiting nitrogen source in the media on C. thermocellum metabolism. a Change in pathway fluxes and metabolite concentration on reducing ammonium uptake activity to 20% of the wild-type activity. The numbers represent the flux values (mol/mol cellobiose) normalized to cellobiose uptake (except for those in parentheses represent concentration change) for the wild-type (gray color) to ammonia-limited (green or red color representing upregulation or downregulation, respectively) conditions. All fluxes were normalized to cellobiose uptake. b Comparison of model-predicted yield change with the experimentally measured values
Paper: Development of a core Clostridium thermocellum kinetic metabolic model consistent with multiple genetic perturbations. Satyakam Dash, et al. Biotechnol Biofuels. 2017;10:108. PMC5414155, F6
Pathway figure: Impact of limiting nitrogen source in the media on C
